MNXR96635: Alkaline ceramidase ceramide 1 endoplasmic reticulum

Reaction: hexacosanoyl-CoA + sphinganine = Ceramide 1 Sphinganinen C260 + CoA
Not balanced or not checked.
Compounds:
- hexacosanoyl-CoA (MNXM1103880; chebi:64868), C47H82N7O17P3S, charge -4, SMILES CCCCCCCCCCCCCCCCCCCCCCCCCC(=O)SCCNC(=O)CCNC(=O)[C@H](O)C(C)(C)COP(=O)([O-])OP(=O)([O-])OC[C@H]1O[C@@H](N2C=NC3=C2N=CN=C3N)[C@H](O)[C@@H]1OP(=O)([O-])[O-]
- sphinganine (MNXM733692; chebi:57817), C18H40NO2, charge 1, SMILES CCCCCCCCCCCCCCC[C@@H](O)[C@@H]([NH3+])CO
- Ceramide 1 Sphinganinen C260 (MNXM2987; biggM:cer1_26)
- CoA (MNXM727276; chebi:57287), C21H32N7O16P3S, charge -4, SMILES CC(C)(COP(=O)([O-])OP(=O)([O-])OC[C@H]1O[C@@H](N2C=NC3=C2N=CN=C3N)[C@H](O)[C@@H]1OP(=O)([O-])[O-])[C@@H](O)C(=O)NCCC(=O)NCCS

The same reaction in each source database:
- BiGG CERASE126er (Alkaline ceramidase ceramide 1 endoplasmic reticulum): Hexacosanoyl CoA  n C260CoA  C47H82N7O17P3S + Sphinganine C18H40NO2 = Ceramide 1  Sphinganinen C260  C44H89NO3 + Coenzyme A + H+
- BiGG CERS126 (Ceramide 1 synthase 26C): Coenzyme A + H+ + Ceramide 1  Sphinganinen C260  C44H89NO3 = Hexacosanoyl CoA  n C260CoA  C47H82N7O17P3S + Sphinganine C18H40NO2
- BiGG CERS126er (Ceramide 1 synthase 26C endoplasmic reticular): Ceramide 1  Sphinganinen C260  C44H89NO3 + Coenzyme A + H+ = Hexacosanoyl CoA  n C260CoA  C47H82N7O17P3S + Sphinganine C18H40NO2
